NrdR regulon
Eubacterium eligens ATCC 27750, RegPrecise 3

Biological process: Deoxyribonucleotide biosynthesis
Effector: Deoxyribonucleotides
Regulator family: NrdR
Regulator locus tag: EUBELI_01329
Regulog: NrdR - Clostridia-3
Regulator type: Transcription factor
Regulation mode: repressor
Size: 1 genes in 1 operons
Method: comparative genomics reconstruction; positions are relative to the first gene's start codon

Regulated operons:
- nrdD. Sites: TTACAAGATATTGTGT at -178 (score 5.1); AGCCTATATGTTGTAT at -146 (score 4.6). Genes: nrdD (EUBELI_01571): Ribonucleotide reductase of class III (anaerobic), large subunit (EC 1.17.4.2).
